MNXR189588: Hydroxymethylpyrimidine kinase (GTP)

Reaction: GDP (MNXM1103285) + 4-amino-2-methyl-5-(phosphooxymethyl)pyrimidine (MNXM1104391) + H(+) (MNXM1) = GTP (MNXM1103553) + 4-amino-5-hydroxymethyl-2-methylpyrimidine (MNXM1104899)
Mass and charge balanced.
Compounds:
- GDP (MNXM1103285; chebi:58189), C10H12N5O11P2, charge -3, SMILES NC1=NC2=C(N=CN2[C@@H]2O[C@H](COP(=O)([O-])OP(=O)([O-])[O-])[C@@H](O)[C@H]2O)C(=O)N1
- 4-amino-2-methyl-5-(phosphooxymethyl)pyrimidine (MNXM1104391; chebi:58354), C6H8N3O4P, charge -2, SMILES CC1=NC(N)=C(COP(=O)([O-])[O-])C=N1
- H(+) (MNXM1; mnx:PROTON), H, charge 1, SMILES [H+]
- GTP (MNXM1103553; chebi:37565), C10H12N5O14P3, charge -4, SMILES NC1=NC2=C(N=CN2[C@@H]2O[C@H](COP(=O)([O-])OP(=O)([O-])OP(=O)([O-])[O-])[C@@H](O)[C@H]2O)C(=O)N1
- 4-amino-5-hydroxymethyl-2-methylpyrimidine (MNXM1104899; chebi:16892), C6H9N3O, charge 0, SMILES CC1=NC(N)=C(CO)C=N1

The same reaction in each source database:
- BiGG HMPK4 (Hydroxymethylpyrimidine kinase (GTP)): 4-Amino-2-methyl-5-phosphomethylpyrimidine + GDP C10H12N5O11P2 + H+ = 4-Amino-5-hydroxymethyl-2-methylpyrimidine + GTP C10H12N5O14P3
- ModelSEED rxn10620 (hydroxymethylpyrimidine kinase (GTP); HMPK4): GTP + Toxopyrimidine = GDP + H+ + 4-Amino-5-phosphomethyl-2-methylpyrimidine
